# LexA regulon

Organism: Burkholderia mallei ATCC 23344
Source: RegPrecise 3
Regulator type: Transcription factor
Regulation mode: repressor
Size: 10 genes in 8 operons
Method: comparative genomics reconstruction; positions are relative to the first gene's start codon

Regulated operons:
Operon PF04055
  Site: TACTGTATGTTTATACAGTA at -100 (score 6.3)
  PF04055 (BMA0406): DNA repair photolyase
Operon PF10616-PF00589
  Site: TACTGTATATTCGTACAGTA at -92 (score 6.2)
  PF10616 (BMAA0003): Protein of unknown function DUF2471
  PF00589 (BMAA0002): Predicted integrase/recombinase
Operon uvrA
  Site: AGCTGTATAAATATCCAGTA at -143 (score 5.6)
  uvrA (BMAA0062): Excinuclease ABC subunit A
Operon lexA
  Sites: TACTGTATAAAAATACAGAT at -45 (score 5.8); CACTGTCTATCCATACAGTC at -25 (score 5.6)
  lexA (BMA1211): SOS-response repressor and protease LexA (EC 3.4.21.88)
Operon recA-recX
  Site: CACTGTTTTTTTATACAGTG at -108 (score 6)
  recA (BMA0272): Recombinase A
  recX (BMA0273): Regulatory protein RecX
Operon BPSS1334
  Site: TACTGGATAAATTAACAGTA at 22 (score 5.1)
  BPSS1334 (BMAA0943): Conserved hypothetical protein
Operon imuA
  Site: TACTGTATAAACGTACAGTA at -32 (score 6.3)
  imuA (BMA3143): Predicted RecA/RadA recombinase
Operon dinB
  Site: CACTGTGTTTTTGTACAGTA at -28 (score 5.9)
  dinB (BMA1727): DNA polymerase IV (EC 2.7.7.7)

Biological process: SOS response
Effector: DNA damage
Regulator family: LexA
Regulator locus tag: BMA1211
Regulog: LexA - Burkholderia
